# uch2

Organism: Schizosaccharomyces pombe
Source: Gene Ontology annotations (PomBase)

Targets (2):
- sec3 (SPAC17G8.12), exocyst complex subunit Sec3: target of cysteine-type deubiquitinase activity, genetic interaction, during or as part of cytoplasm protein quality control by the ubiquitin-proteasome system, PMID 28765280
- ned8 (SPBC12D12.08c), ubiquitin-like protein modifier for cullin Ned8: target of deNEDDylase activity, direct assay, during or as part of protein deneddylation, PMID 23496905

Regulator gene: SPBC409.06, ubiquitin hydrolase Uch2
